microRNA: hsa-miR-1468-5p
Species: Homo sapiens
Database: miRTarBase
Content: experimentally tested microRNA to target interactions; genes are those of the organism named

Weak evidence from HITS-CLIP, PMID 19536157 (1):
- PSORS1C2 (psoriasis susceptibility 1 candidate 2)

Weak evidence from HITS-CLIP, PMID 23824327 (5):
LYRM7, MMAB, PLXDC1, SYK, RPL27A

Weak evidence from HITS-CLIP, PMID 28735896 (1):
AKR1A1

Weak evidence from PAR-CLIP, PMID 20371350 (2):
- SRSF2 (serine and arginine rich splicing factor 2)
- UQCC6 (ubiquinol-cytochrome c reductase complex assembly factor 6)

Weak evidence from PAR-CLIP, PMID 21572407 (1):
SATB2

Weak evidence from PAR-CLIP, PMID 22012620 (2):
SEMA3D, BRIX1

Weak evidence from PAR-CLIP, PMID 23446348 (2):
MTRNR2L9 MTRNR2L6

Weak evidence from PAR-CLIP, PMID 23592263 (1):
DERL2

Weak evidence from PAR-CLIP, PMID 24398324 (2):
MTRNR2L8, MTRNR2L3
